Reaction: S-adenosyl-L-homocysteine (MNXM1102167) + Hyp(4-b1)Ara(2-b1)Ara[(2-a1)Gal](3-a1)MeGal (MNXM149075) = S-adenosyl-L-methionine (MNXM1363767) + Hyp(4-b1)Ara(2-b1)Ara[(2-a1)Gal](3-a1)Gal (MNXM148283)
Not balanced or not checked.
Compounds:
- S-adenosyl-L-homocysteine (MNXM1102167; chebi:57856), C14H20N6O5S, charge 0, SMILES NC1=NC=NC2=C1N=CN2[C@@H]1O[C@H](CSCC[C@H]([NH3+])C(=O)[O-])[C@@H](O)[C@H]1O
- Hyp(4-b1)Ara(2-b1)Ara[(2-a1)Gal](3-a1)MeGal (MNXM149075; biggM:4hproaraara_gal_megal)
- S-adenosyl-L-methionine (MNXM1363767; chebi:59789), C15H23N6O5S, charge 1, SMILES C[S+](CC[C@H]([NH3+])C(=O)[O-])C[C@H]1O[C@@H](N2C=NC3=C2N=CN=C3N)[C@H](O)[C@@H]1O
- Hyp(4-b1)Ara(2-b1)Ara[(2-a1)Gal](3-a1)Gal (MNXM148283; biggM:4hproaraara_gal_gal)

The same reaction in each source database:
- BiGG: H+ + Hyp(4-b1)Ara(2-b1)Ara[(2-a1)Gal](3-a1)MeGal + S-Adenosyl-L-homocysteine = Hyp(4-b1)Ara(2-b1)Ara[(2-a1)Gal](3-a1)Gal + S-Adenosyl-L-methionine
- ModelSEED: S-Adenosyl-L-methionine + Hyp(4-b1)Ara(2-b1)Ara[(2-a1)Gal](3-a1)Gal = S-Adenosyl-homocysteine + H+ + Hyp(4-b1)Ara(2-b1)Ara[(2-a1)Gal](3-a1)MeGal

Names: S-Adenosyl-L-methionine:O-galactoglycan 6-methyltransferase (4hproaraara(gal)megal); R_G6MT1

Source identifiers: BiGG G6MT1, ModelSEED rxn35341
MetaNetX MNXR191101
